Chromium Alloys
organism not stated, Comparative Toxicogenomics Database, MeSH D002858

Chromium Alloys results in increased secretion of protein:
- TNF (PMID 9659617)
